Pathway figure: The potential disruption of hepatic GH signaling pathways by MC
Paper: The Role of Cytochrome P450–Dependent Metabolism in the Regulation of Mouse Hepatic Growth Hormone Signaling Components and Target Genes by 3-Methylcholanthrene. Chunja Lee, et al. Drug Metab Dispos. 2013 Feb;41(2):457-465. PMC3558870, F1
Text mining of the figure suggests these Homo sapiens genes: GHR, IRS1, JAK2, GRB2, SOCS3

Caption: Schematic representation of the potential disruption of hepatic GH signaling pathways by MC. GH triggers dimerization of the cell-surface GHR leading to activation of at least three signal transduction cascades: the GHR-JAK2-STAT5b pathway leading to transcription of STAT5b target genes such as Cyp2d9, Cis, and Mup2; the PI3K pathway leading to phosphorylation of Akt; and a mitogen-activated protein kinase cascade leading to phosphorylation of Erk1/2. MC may disrupt these signaling pathways via P450-dependent or P450-independent mechanisms. MC’s effects may also be accompanied by induction of hepatic inflammatory markers (e.g. SAP and SOCS3). Abbreviations not appearing elsewhere in text: IRS-1, insulin receptor substrate-1; Shc, (Src homology 2 domain containing)-transforming protein; Grb2, growth factor receptor-bound protein 2; Sos, son of sevenless.
